Organism: Ruminiclostridium cellulolyticum (strain ATCC 35319 / DSM 5812 / JCM 6584 / H10) (Clostridium cellulolyticum)

Sub-pathway: acetyl-CoA from acetate
Step 1 of 2: Acetate kinase, gene ackA (Ccel_2136), UniProt B8I447, EC 2.7.2.1
  acetate + ATP = acetyl phosphate + ADP [RHEA:11352]
  Cofactors: Mg(2+), Mn(2+)
  Location: Cytoplasm
  Function: Catalyzes the formation of acetyl phosphate from acetate and ATP. Can also catalyze the reverse reaction.
  Evidence for the pathway: by sequence model

Pathway: acetyl-CoA biosynthesis (metabolic intermediate biosynthesis) in Ruminiclostridium cellulolyticum (strain ATCC 35319 / DSM 5812 / JCM 6584 / H10) (Clostridium cellulolyticum).
